Automatic matches of the figure's words to Homo sapiens gene names (unchecked): ADK, NT5C2, CMPK2

Caption: The metabolic pathway of guanine-containing ribonucleotides leading to the synthesis of RNA under normal and oxidative conditions. ADK and NDK, adenylate kinase and nucleoside diphosphate kinase, respectively. O• indicates reactive oxygen species, and oG-containing nucleotides represent those whose guanine bases were oxidized to form 8-oxo-Gua. The insets show the structures of RNA polymerase and guanylate kinase, which were drawn using the PyMOL software program () based on the data for Protein Data Bank entries 3LU0 () and 2AN9 (), respectively. The subunit structures of RNA polymerase and the GDP binding site of guanylate kinase are also shown.
Paper: Search for Proteins Required for Accurate Gene Expression under Oxidative Stress. Hachiro Inokuchi, et al. J Biol Chem. 2013 Nov 15;288(46):32952-32962. PMC3829146, F8
Pathway figure: The metabolic pathway of guanine-containing ribonucleotides leading to the synthesis of RNA under normal and oxidative conditions
